HERC3: innate immunity interactions
Curated in InnateDB. Organism: Homo sapiens.

HERC3 interacts with UBA52 (physical association). pull down, PMID 11163799
HERC3 interacts with UBQLN1 (physical association). anti tag coimmunoprecipitation, embryonic kidney cell line, PMID 18535780; affinity chromatography technology, PMID 18535780
HERC3 interacts with UBQLN2 (physical association). two hybrid, PMID 18535780; anti tag coimmunoprecipitation, embryonic kidney cell line, PMID 18535780; affinity chromatography technology, PMID 18535780
HERC6 interacts with HERC3 (physical association). anti tag coimmunoprecipitation, embryonic kidney cell line, PMID 18535780; affinity chromatography technology, PMID 18535780